The cGAS-STING pathway regulating T cell responses and anti-tumor immunity
Low-dose radiotherapy remodels the tumor immune microenvironment via the cGAS–STING pathway: mechanisms, challenges, and combination therapy strategies. Yongze He, et al. Mol Cancer. 2026;25(NA). PMC13188251, F6

Schematic of the cGAS-STING pathway regulating T cell responses and anti-tumor immunity. Tumor/damage-derived double-stranded DNA (dsDNA) activates cyclic GMP-AMP synthase (cGAS) to produce cyclic GMP-AMP (cGAMP), triggering stimulator of interferon genes (STING). a For Treg cells: They exert immunosuppressive effects by secreting IL-10 and TGF-β. In the cGAS-STING regulatory network, they interact with CD4⁺ T cells and MDSCs to promote tumor progression; meanwhile, they affect cDC₁ function via suppressive cytokines, hindering immune activation. In therapeutic strategies, cGAMP-virus-like particles and PD-1 blockers can target cDC₁/cGAMP, antagonize Treg’s immunosuppressive effects, and enhance cytotoxic T lymphocyte (CTL) responses. Moreover, the cGAS-STING pathway also participates in regulating Treg function and MHC-I expression; in radiotherapy-related immune regulation, Tregs interact with CD4⁺ T cells, cDC₁, etc., influencing Th1 differentiation and CD8⁺ T cell activation, together forming a complex regulatory network in tumor immunity. b For CD4⁺ T cells: Abnormal Kras or interactions with regulatory T cells (Tregs)/myeloid-derived suppressor cells (MDSCs) modulate differentiation; therapies (cGAMP-virus-like particles, PD-1 blockers) target conventional DC₁ (cDC₁)/cGAMP to enhance cytotoxic T lymphocyte (CTL) responses. In radiotherapy contexts, CD4⁺ T cells secrete IL-2/IFN-γ, activating cGAS-STING in cDC₁ to prime CD8⁺ T cells, with Tregs/T follicular helper 1 (Tfh1) also involved. c. dsDNA activates cGAS-STING, driving IFN-I production via IRF3 to activate DCs and CD8⁺ T cells. STING also promotes stem-like CD8⁺ T cells via AKT/TCF1. Trex1 negatively regulates this pathway by degrading cytosolic dsDNA. Induced by high-dose radiation, Trex1 limits STING activation: low-dose radiation evades Trex1, enabling robust CD8⁺ T cell priming, while high-dose radiation upregulates Trex1 to suppress anti-tumor immunity. d For γδ T cells: cGAS-STING (via post-translational modification/TBK1) induces IFN-γ, TNF-α, IL-17/IL-4 secretion, with TGF-β modulating responses. Tregs further regulate immunity via IL-10/TGF-β, and cGAS-STING in cells also modulates MHC-I expression

Candidate Homo sapiens genes, from OCR of the figure and alias matching: KRAS, GATA3, NOS2, CGAS, TNF, TBK1, TREX1, BATF3, EOMES
